Organism: Homo sapiens
Source: HPA subcellular, additional location

Members (140):
1. ABHD8, ABL1, BANP, BCL11A, BECN1, BNC2, C11orf71, C16orf87, C19orf44, C4orf33, CBX3, CBX4, CBX6, CCDC102A, CCNDBP1, CDCP1, CDT1, CENPO, CFLAR, CGNL1, CHAMP1, CHN2, CIB1, CLK2, CREBBP, CSF1, CSTF2, DCANP1, DHX8, DTX1, EBF2, EIF2D, ELF2, ERCC6, EXO1, FGGY, GABARAPL2, GEMIN5, GMFB, GMFG, GTF3C6, GTPBP1, HACE1, HDLBP, HHEX, HIPK3, HOXA10, HOXD3, INAVA, INF2
2. IRAG1, ISX, JRK, KCNE4, KLHDC2, KLHL18, KMT2E, KNL1, LAGE3, LRRC73, LRRN4CL, LSM10, LSM11, LYSMD2, MAU2, MTBP, NAA15, NELFA, NEMF, NEUROG1, NLGN1, NRIP2, NSMCE2, OGFOD2, PABPC1L, PCNP, POLG2, PPME1, PPP1R10, PPP1R14A, PRRC2B, PRRX2, PSMC3, PSME1, RAD50, RAD9A, RALBP1, RAPGEF5, REXO1, RFX8, RGS10, RNF168, RNF2, RNF34, RNPEPL1, RTN1, SAGE1, SATB1, SCN1A, SGO2
3. SHOC1, SKI, SLC3A1, SLC5A7, SMCHD1, SMNDC1, SRP19, SUGP2, TAMALIN, TARBP2, TCF20, TERF1, TMEM94, TONSL, TRIM25, TRMT2B, TRMT44, TSKU, TSSK3, UBN1, UPK3A, UQCC2, USP28, USP7, WDR31, XRRA1, YARS1, YARS2, YME1L1, ZBED2, ZBTB45, ZC3H8, ZNF174, ZNF202, ZNF222, ZNF26, ZNF341, ZNF350, ZNF786, ZNF829

Category: Nuclear bodies